A drug

Properties:
Formula: C21H25ClFN3O3. C6H8O7. 2H2O
Exact mass: 649.2050
Mol weight: 650.04

Efficacy:
Prokinetic, Serotonin receptor agonist

Targets:
HTR4

Pathways of the targets:
Neuroactive ligand-receptor interaction (hsa04080)
Serotonergic synapse (hsa04726)

Metabolism:
Enzyme: CYP3A4

Class:
Gastrointestinal agent
DG01763  Propulsive
Metabolizing enzyme substrate
DG01633  CYP3A/CYP3A4 substrate
DG02913  CYP3A4 substrate

Name of this drug: Mosapride citrate hydrate (JP18)
KEGG drug D01994
Also called: Mosapride citrate dihydrate; Gasmotin (TN)

Classification:
Anatomical Therapeutic Chemical (ATC) classification > A ALIMENTARY TRACT AND METABOLISM > A03 DRUGS FOR FUNCTIONAL GASTROINTESTINAL DISORDERS > A03F PROPULSIVES > A03FA Propulsives > A03FA09 Mosapride
Therapeutic category of drugs in Japan > 2  Agents affecting individual organs > 23  Digestive organ agents > 239  Miscellaneous > 2399  Others
Drug groups > Gastrointestinal agent > DG01763  Propulsive > DG01285  Mosapride
Drug groups > Metabolizing enzyme substrate > DG01633  CYP3A/CYP3A4 substrate > DG02913  CYP3A4 substrate > DG01285  Mosapride
Target-based classification of drugs > G Protein-coupled receptors > Rhodopsin family > Serotonin > HTR4
Drugs listed in the Japanese Pharmacopoeia > Chemicals
Drug metabolizing enzymes and transporters [br08309.html] > Drug metabolizing enzymes

Comment:
Same as: C13494
Therapeutic category: 2399
ATC code: A03FA09
Chemical structure group: DG01285
Product (DG01285): D01994<JP>

Cross-references:
CAS: 636582-62-2
PubChem: 7849056
LigandBox: D01994
